Organism: Terrabacter sp. (strain DBF63)

Member: Fluoren-9-ol dehydrogenase, gene flnB, UniProt Q93UV4, EC 1.1.1.256
  9H-fluoren-9-ol + NADP(+) = 9H-fluoren-9-one + NADPH + H(+) [RHEA:12212] PMID:15317800
  9H-fluoren-9-ol + NAD(+) = 9H-fluoren-9-one + NADH + H(+) [RHEA:12216] PMID:15317800
  Evidence for the pathway: curator inference (PMID:15317800)

Pathway: Aromatic compound metabolism in Terrabacter sp. (strain DBF63).
